Category: Contracture
Organism: Homo sapiens
Source: DisGeNet, disease

Members (3):
- ADAMTSL2, ANTXR2, PRG4